Drug: Selenious acid (USP)
KEGG drug D05814

## Properties
  Formula: H2SeO3
  Exact mass: 129.9169
  Mol weight: 128.99

## Efficacy
  Supplement (selenium)

## Products
  SELENIOUS ACID (American Regent); SELENIOUS ACID (Gland Pharma Limited)

## Comment
  Product: D05814<US>

## Cross-references
  CAS: 7783-00-8
  PubChem: 47207475
  J-GLOBAL: J4.497K
